MNXR200391: reaction in the MetaNetX namespace

Reaction: diphosphate + (L-ornithyl)adenylate = H(+) + ATP + L-ornithine
Mass and charge balanced.
Compounds:
- diphosphate (MNXM11; chebi:33019), HO7P2, charge -3, SMILES [H]OP(=O)([O-])OP(=O)([O-])[O-]
- (L-ornithyl)adenylate (MNXM1560072; metacycM:CPD-26476), C15H25N7O8P, charge 1, SMILES NC1=C2N=CN([C@@H]3O[C@H](COP(=O)([O-])OC(=O)[C@@H]([NH3+])CCC[NH3+])[C@@H](O)[C@H]3O)C2=NC=N1
- H(+) (MNXM1; mnx:PROTON), H, charge 1, SMILES [H+]
- ATP (MNXM3; chebi:30616), C10H12N5O13P3, charge -4, SMILES NC1=NC=NC2=C1N=CN2[C@@H]1O[C@H](COP(=O)([O-])OP(=O)([O-])OP(=O)([O-])[O-])[C@@H](O)[C@H]1O
- L-ornithine (MNXM741175; chebi:46911), C5H13N2O2, charge 1, SMILES [NH3+]CCC[C@H]([NH3+])C(=O)[O-]

The same reaction in each source database:
- MetaCyc RXN-23920: L-ornithine + ATP + H+ => (L-ornithyl)adenylate + diphosphate
